Nid1: innate immunity interactions
Curated in InnateDB. Organism: Mus musculus.

- ELN interacts with Nid1 (physical association). solid phase assay, PMID 10544250
- Nid1 interacts with Tal1 (physical association; Nid1 dna). chromatin immunoprecipitation assay, hematopoietic progenitor cell, hematopoietic cell line, PMID 19346495